Biotin biosynthesis in Corynebacterium jeikeium (strain K411)

Class: Cofactor biosynthesis

Sub-pathway: biotin from 7,8-diaminononanoate
Step 2 of 2: Biotin synthase, gene bioB (jk0682), UniProt Q4JWG3, EC 2.8.1.6
  (4R,5S)-dethiobiotin + (sulfur carrier)-SH + 2 reduced [2Fe-2S]-[ferredoxin] + 2 S-adenosyl-L-methionine = (sulfur carrier)-H + biotin + 2 5'-deoxyadenosine + 2 L-methionine + 2 oxidized [2Fe-2S]-[ferredoxin] [RHEA:22060]
  Cofactors: [4Fe-4S] cluster, [2Fe-2S] cluster
  Function: Catalyzes the conversion of dethiobiotin (DTB) to biotin by the insertion of a sulfur atom into dethiobiotin via a radical-based mechanism.
  Evidence for the pathway: by sequence model
